MNXR112389: 5-phospho-alpha-D-ribose 1-diphosphate:neamine phosphoribosyltransferase

Reaction: 5''-phosphoribostamycin (MNXM10268) + diphosphate (MNXM11) = 5-phospho-alpha-D-ribose 1-diphosphate (MNXM1104453) + neamine (MNXM12436)
Mass and charge balanced.
Compounds:
- 5''-phosphoribostamycin (MNXM10268; chebi:65082), C17H37N4O13P, charge 2, SMILES [NH3+]C[C@H]1O[C@H](O[C@H]2[C@H](O[C@@H]3O[C@H](COP(=O)([O-])[O-])[C@@H](O)[C@H]3O)[C@@H](O)[C@H]([NH3+])C[C@@H]2[NH3+])[C@H]([NH3+])[C@@H](O)[C@@H]1O
- diphosphate (MNXM11; chebi:33019), HO7P2, charge -3, SMILES [H]OP(=O)([O-])OP(=O)([O-])[O-]
- 5-phospho-alpha-D-ribose 1-diphosphate (MNXM1104453; chebi:58017), C5H8O14P3, charge -5, SMILES O=P([O-])([O-])OC[C@H]1O[C@H](OP(=O)([O-])OP(=O)([O-])[O-])[C@H](O)[C@@H]1O
- neamine (MNXM12436; chebi:65076), C12H30N4O6, charge 4, SMILES [NH3+]C[C@H]1O[C@H](O[C@H]2[C@H](O)[C@@H](O)[C@H]([NH3+])C[C@@H]2[NH3+])[C@H]([NH3+])[C@@H](O)[C@@H]1O
EC numbers: 2.4.2.-; 2.4.2.49 (neamine phosphoribosyltransferase)

The same reaction in each source database:
- KEGG R08898 (5-phospho-alpha-D-ribose 1-diphosphate:neamine phosphoribosyltransferase; 5''-phosphoribostamycin:diphosphate phospho-alpha-D-ribosyltransferase): 5-Phospho-alpha-D-ribose 1-diphosphate + Neamine <=> Diphosphate + 5''-Phosphoribostamycin
- MetaCyc RXN-13203: neamine + 5-phospho-alpha-D-ribose 1-diphosphate => 5''-phosphoribostamycin + diphosphate
- Rhea 34043: neamine + 5-phospho-alpha-D-ribose 1-diphosphate = 5''-phosphoribostamycin + diphosphate
- ModelSEED rxn15852 (5-phospho-alpha-D-ribose 1-diphosphate:neamine phosphoribosyltransferase; 5''-phosphoribostamycin:diphosphate phospho-alpha-D-ribosyltransferase; R08898; neamine phosphoribosyltransferase): PRPP + Neamine = PPi + H+ + 5''-Phosphoribostamycin
